Reaction catalysed:
- 2-amino-4,5-dihydroxy-6-oxo-7-(phosphooxy)heptanoate = L-aspartate 4-semialdehyde + dihydroxyacetone phosphate
Rhea reactions: 2-amino-4,5-dihydroxy-6-oxo-7-(phosphooxy)heptanoate = L-aspartate 4-semialdehyde + dihydroxyacetone phosphate (RHEA:26313)

Swiss-Prot proteins (2 in 2 organisms):
- Streptomyces griseus: griI (A0JC77)
- Streptomyces griseus subsp. griseus (strain JCM 4626 / CBS 651.72 / NBRC 13350 / KCC S-0626 / ISP 5235): griI (B1VTI8)

This is EC 4.1.2.56, 2-amino-4,5-dihydroxy-6-oxo-7-(phosphonooxy)heptanoate synthase.
Class: Lyases (EC 4.-.-.-) > Carbon-carbon lyases (EC 4.1.-.-) > Aldehyde-lyases (EC 4.1.2.-)
Comments:
- Part of the pathway for the biosynthesis of grixazone, a mixture of yellow pigments produced by the bacterium Streptomyces griseus.
- Formerly EC 4.1.2.n6.
